A human signalling or metabolic network element (an asterisk marks a variant)

## Definition
GB -| CD74

## Steps
1) GB (gB) inhibits CD74.

## Perturbants
* K19255 (GB)  gB; Herpesviridae envelope glycoprotein B

## Genes
* CD74; CD74 molecule (GeneID 972)

This network is HSV gB to antigen processing and presentation by MHC class II molecules.
KEGG network element N00591, Homo sapiens
Type: Pathogen

## Network maps
* Herpes simplex virus 1 (HSV-1) (nt06168)

## Pathways
* Herpes simplex virus 1 infection (hsa05168)

## Diseases
* Herpes simplex virus infection (H00365)

## References
* Neumann J et al. Herpes simplex virus type 1 targets the MHC class II processing pathway for immune evasion. J Immunol 171:3075-83 (2003) doi:10.4049/jimmunol.171.6.3075
* Sievers E et al. Glycoprotein B from strain 17 of herpes simplex virus type I contains an invariant chain homologous sequence that binds to MHC class II molecules. Immunology 107:129-35 (2002) doi:10.1046/j.1365-2567.2002.01472.x
